Carbon fixation pathways in prokaryotes in Saccharomyces cerevisiae S288C
Subsystem of Smallbone2013 - Yeast metabolic model with linlog rate law (BioModels BIOMD0000000471), a genome-scale metabolic model of Saccharomyces cerevisiae S288C. It holds 10 reactions.
The model assigns no subsystems; reactions are grouped by the KEGG pathway of their KEGG reaction, so a group may be only a fragment of its pathway.

1. acetyl-Coa carboxylase (r_0108)
   acetyl-CoA + ATP + bicarbonate <-> ADP + malonyl-CoA + phosphate  (cell)
   KEGG R00742

2. citrate to cis-aconitate(3-) (r_0302)
   citrate <-> cis-aconitate  (cell)
   KEGG R01325

3. cis-aconitate(3-) to isocitrate (r_0280)
   cis-aconitate <-> isocitrate  (cell)
   KEGG R01900

4. isocitrate dehydrogenase (NADP+), peroxisomal (r_0661)
   isocitrate + NADP(+) <-> 2-oxoglutarate + CO2 + NADPH  (cell)
   KEGG R00267

5. fumarase (r_0451)
   fumarate <-> (S)-malate  (cell)
   KEGG R01082

6. malate dehydrogenase (r_0713)
   (S)-malate + NAD <-> NADH + oxaloacetate  (cell)
   KEGG R00342

7. pyruvate carboxylase (r_0958)
   ATP + bicarbonate + pyruvate <-> ADP + oxaloacetate + phosphate  (cell)
   KEGG R00344

8. methylenetetrahydrofolate dehydrogenase (NADP) (r_0732)
   5,10-methylenetetrahydrofolate + NADP(+) <-> 5,10-methenyl-THF + NADPH  (cell)
   KEGG R01220

9. methenyltetrahydrifikate cyclohydrolase (r_0724)
   5,10-methenyl-THF <-> 10-formyl-THF  (cell)
   KEGG R01655

10. formate-tetrahydrofolate ligase (r_0446)
   10-formyl-THF + ADP + phosphate <-> ATP + formate + THF  (cell)
   KEGG R00943